Organism: Homo sapiens
Modification: phosphorylation

Substrates and sites (the sources may list a subunit or partner of the modifying enzyme):
- CDK2: Thr160 [KEA, SIGNOR; PMID 15671017, 11463386]

Enzyme: CDKN3
Protein name: Cyclin-dependent kinase inhibitor 3